Ortholog: E3 ubiquitin-protein ligase RNF19B
KEGG ortholog K11973
Symbol: RNF19B
EC: 2.3.2.31

## Functional classification
- KEGG Orthology (KO) > Brite Hierarchies > Protein families: genetic information processing > Ubiquitin system
- Enzymes > 2. Transferases > 2.3  Acyltransferases > 2.3.2  Aminoacyltransferases > 2.3.2.31  RBR-type E3 ubiquitin transferase
- Ubiquitin system > Ubiquitin ligases (E3) > Single Ring-finger type E3 > RBR proteins

## Genes in model organisms
- Homo sapiens (human): RNF19B
- Mus musculus (house mouse): Rnf19b
- Rattus norvegicus (rat): Rnf19b
- Danio rerio (zebrafish): rnf19b, si:ch211-278j3.3

## References
- Fortier JM and Kornbluth J. NK lytic-associated molecule, involved in NK cytotoxic function, is an E3 ligase. J Immunol 176:6454-63 (2006) doi:10.4049/jimmunol.176.11.6454
